Pyrazoles
Ovis aries, Comparative Toxicogenomics Database, MeSH D011720

Pyrazoles results in decreased activity of protein:
- PTGS1, PTGS2 (PMID 22019186)
